Hydroxymethylglutaryl-CoA Reductase Inhibitors
organism not stated, Comparative Toxicogenomics Database, MeSH D019161

Hydroxymethylglutaryl-CoA Reductase Inhibitors results in decreased activity of protein:
- HMGCR (PMID 19505369)

Hydroxymethylglutaryl-CoA Reductase Inhibitors results in increased activity of protein:
- PPARA (PMID 17658632)

Interactions in context:
- Hydroxymethylglutaryl-CoA Reductase Inhibitors binds to and results in decreased activity of and results in increased expression of HMGCR (PMID 30662405)
- [Hydroxymethylglutaryl-CoA Reductase Inhibitors binds to and results in decreased activity of and results in increased expression of HMGCR] which results in decreased abundance of Mevalonic Acid metabolite (PMID 30662405)
- Fibric Acids promotes the reaction [Hydroxymethylglutaryl-CoA Reductase Inhibitors results in increased activity of PPARA protein] (PMID 17658632)
- Hydroxymethylglutaryl-CoA Reductase Inhibitors promotes the reaction [Fibric Acids results in increased activity of PPARA protein] (PMID 17658632)

Effects on cell and tissue processes:
- Hydroxymethylglutaryl-CoA Reductase Inhibitors results in increased negative regulation of cell population proliferation (PMID 30662405)
- Hydroxymethylglutaryl-CoA Reductase Inhibitors results in increased positive regulation of apoptotic process (PMID 30662405)
- Hydroxymethylglutaryl-CoA Reductase Inhibitors results in decreased (R)-mevalonic acid metabolic process (PMID 30662405)
